MYL12A
Organism: Homo sapiens
Identifier: P19105
Protein name: Myosin regulatory light chain 12A

Regulation collected from pathway and interaction resources:
- MYLK (Myosin light chain kinase, smooth muscle) activates MYL12A [REACH, Sparser, Wang, dbPTM; PMID 11062269, 11815633, 18773891, 20510202, 21345328, 23790394, 24144337, 26827725, 28878690, 29046396, 17924679, 19690332]
- ROCK1 (Rho-associated protein kinase 1) activates MYL12A [HPRD, KEGG-MEDICUS, PhosphoSite, REACH, SIGNOR, SPIKE, Wang, iPTMnet, phosphoELM; PMID 12185584, 26169356, 11283607, 8702756]
- DAPK1 (Death-associated protein kinase 1) activates MYL12A [SIGNOR, SPIKE, iPTMnet; PMID 11485996, 14600263, 15002035]
- DAPK3 (Death-associated protein kinase 3) activates MYL12A [SPIKE; PMID 10356987, 11781833, 15096528]
- MYLK3 (Myosin light chain kinase 3) activates MYL12A [Wang, dbPTM; PMID 17924679, 19690332]
- PAK2 (Serine/threonine-protein kinase PAK 2) activates MYL12A [SIGNOR, iPTMnet; PMID 10047984]
- PPP1CA+PPP1R12A+PPP1R12B complex inhibits MYL12A [SPIKE; PMID 15124925]
- RPS6KA3 (Ribosomal protein S6 kinase alpha-3) acts on MYL12A [PhosphoSite, Sparser; PMID 30377223]
- Signalling regulators without a cited paper, each acts on MYL12A: EGFR [PhosphoSite]
- Signalling regulators without a cited paper, each activates MYL12A: MYLK2 [Wang]; ROCK2 [KEGG-MEDICUS, Wang]
- Signalling regulators without a cited paper, each inhibits MYL12A: PPP1CA, PPP1CB, PPP1CC, PPP1R12A [Wang]
- AR (Androgen receptor) regulates transcription of MYL12A [HTRIdb; PMID 20610535]
- FOXP3 (Forkhead box protein P3) regulates transcription of MYL12A [HTRIdb; PMID 20554955]
- Phosphorylation at Thr18 by MYLK3 [REACH, Sparser, dbPTM; PMID 11815633, 23790394, 29046396, 17924679, 19690332]; MYLK [REACH, Sparser, dbPTM; PMID 11815633, 23790394, 29046396, 17924679, 19690332]; ROCK1 [HPRD, KEA, PhosphoSite, REACH, SIGNOR, phosphoELM; PMID 12185584, 26169356]; DAPK1 [SIGNOR; PMID 11485996]
- Phosphorylation at Ser19 by ROCK1 [HPRD, KEA, PhosphoSite, REACH, SIGNOR, phosphoELM; PMID 12185584, 26169356]; PAK2 [SIGNOR; PMID 10047984]; DAPK1 [SIGNOR; PMID 11485996]; RPS6KA3 [PhosphoSite, Sparser; PMID 30377223]
- Phosphorylation at Tyr155 by EGFR [PhosphoSite]
- Binding partners, no direction known: IKBKE [HINT, SPIKE; PMID 14743216, 17353931]; MYH9 [HINT, Wang; PMID 26496610, 35271311]

Intercellular roles and location: intracellular